Glu/Leu/Phe/Val dehydrogenases
Organism: Homo sapiens
Source: UniProt family, family

Members (2):
- GLUD1, GLUD2